Organism: Glaesserella parasuis serovar 5 (strain SH0165) (Haemophilus parasuis)

Sub-pathway: GMP from XMP (L-Gln route)
Step 1 of 1: GMP synthase [glutamine-hydrolyzing], gene guaA (HAPS_0297), UniProt B8F3T2, EC 6.3.5.2
  XMP + L-glutamine + ATP + H2O = GMP + L-glutamate + AMP + diphosphate + 2 H(+) [RHEA:11680]
  Function: Catalyzes the synthesis of GMP from XMP.
  Evidence for the pathway: by sequence model

Pathway: GMP biosynthesis (purine metabolism) in Glaesserella parasuis serovar 5 (strain SH0165) (Haemophilus parasuis).
